GTR2 (SGD:S000003395)
Organism: Saccharomyces cerevisiae S288C
Type: Gene Ontology causal activity model

Annotated activities:
- GTR2 has GTPase activity [direct assay: PMID 26387955]
- GTR2 acts in microautophagy [mutant phenotype: PMID 15989961]
- GTR2 acts in negative regulation of autophagy (part of cellular response to nitrogen starvation) [genetic interaction: PMID 25046117]
- GTR2 acts in positive regulation of transcription by RNA polymerase II [direct assay: PMID 18258182]
- GTR2 acts in protein localization to vacuolar membrane (input TOR1) [mutant phenotype: PMID 25046117]
- GTR2 acts in positive regulation of TORC1 signaling (part of cellular response to amino acid stimulus) [mutant phenotype: PMID 26387955]
- GTR2 acts in positive regulation of TORC1 signaling [genetic interaction: PMID 19748353]
Other statements:
- GTR2 (contributes to GTP binding) [direct assay: PMID 16143306]
- GTR2 (located in chromatin) [direct assay: PMID 18258182]
- GTR2 (located in cytoplasm) [direct assay: PMID 10388807]
- GTR2 (located in fungal-type vacuole membrane) [high throughput direct assay: PMID 26928762]
- GTR2 (located in late endosome membrane) [direct assay: PMID 16732272]
- GTR2 (located in nucleus) [direct assay: PMID 10388807]
- GTR2 (part of Gtr1-Gtr2 GTPase complex) [physical interaction: PMID 10388807]
- GTR2 (part of Ragulator complex) [direct assay: PMID 16732272]